MNXR197896: xanthommatin reductase

Reaction: NADH + H(+) + xanthommatin = 5,12-dihydroxanthommatin + NAD(+)
Mass and charge balanced.
EC numbers: 1.3.1.41 (xanthommatin reductase)

The same reaction in each source database:
- MetaCyc XANTHOMMATIN-REDUCTASE-RXN: NAD+ + 5,12-dihydroxanthommatin <= H+ + NADH + xanthommatin
